# SYT2
Type: protein
Organism: Homo sapiens
Identifier: Q8N9I0
Protein name: Synaptotagmin-2

Curated causal relations that act on it:
- WNK1 (Serine/threonine-protein kinase WNK1) up-regulates the activity of SYT2 by phosphorylation at Thr199 (ETKVHRKtLNPAFNE).
  Evidence (PMID 15350218; Homo sapiens, HEK-293 cell): Endogenous WNK1 and Syt2 coimmunoprecipitate and colocalize on a subset of secretory granules in INS-1 cells. Phosphorylation by WNK1 increases the amount of Ca2+ required for Syt2 binding to phospholipid vesicles; mutation of threonine 202, a WNK1 phosphorylation site, partially prevents this change. These findings suggest that phosphorylation of Syts by WNK1 can regulate Ca2+ sensing and the subsequent Ca2+-dependent interactions mediated by Syt C2 domains. . In contrast, WNK1 phosphorylated Syt2 on T202 and T386 within the C2 domains (Figure 6B).